14-benzyloxy-4,5-epoxy-3-hydroxy-17-methylmorphinan-6-one
Rattus norvegicus, Comparative Toxicogenomics Database, MeSH C500851

Interactions in context:
- 14-benzyloxy-4,5-epoxy-3-hydroxy-17-methylmorphinan-6-one inhibits the reaction [Enkephalin, Ala(2)-MePhe(4)-Gly(5)- binds to OPRM1 protein] (PMID 15857143)
